A biochemical reaction

[Equation]
Lividamine + Oxygen <=> 6'-Oxolividamine + Hydrogen peroxide

[Compounds]
* Oxygen (C00007, O2)
* Hydrogen peroxide (C00027, H2O2)
* Lividamine (C21255, C12H25N3O6)
* 6'-Oxolividamine (C21256, C12H23N3O6)

[Substrate-product pairs]
* Lividamine / 6'-Oxolividamine (RC00450)

[Pathways]
* Neomycin, kanamycin and gentamicin biosynthesis (map00524)
* Biosynthesis of secondary metabolites (map01110)

This reaction is lividamine:oxygen 6'-oxidoreductase.
KEGG reaction R11273

[Enzymes]
* (EC 1.1.3.-)

[Orthologs]
* paromamine/lividamine 6'-oxidase (aprQ, K20577)
